Automatic matches of the figure's words to Homo sapiens gene names (unchecked): TGFB3, SPN, TGFB1, TGFB2, SPNS2

Caption: SMase catalyze SM to produce Cer, while CDase catalyze Cer to produce Sph, and S1P can be generated by SphKs. After it is generated, S1P is secreted outside the cell by S1P transporter or degraded as ethanolamine phosphate and hexadecanal by S1PL rather than accumulating in cells under normal circumstances. S1PRs are a kind of G protein coupled receptors. Through binding to different receptors, S1P regulates many physiological or pathological processes.
Paper: The Role of S1P and the Related Signaling Pathway in the Development of Tissue Fibrosis. Erjin Wang, et al. Front Pharmacol. 2018;9:1504. PMC6338044, F1
Pathway figure: SMase catalyze SM to produce Cer, while CDase catalyze Cer to produce Sph, and S1P can be generated by SphKs
